RHEA:86399: 5-hydroxybenzimidazole ribotide O-methyltransferase

Enzyme classification: EC 2.1.1.405, 5-hydroxybenzimidazole ribotide O-methyltransferase
Equation: 5-hydroxybenzimidazole ribotide + S-adenosyl-L-methionine = 5-methoxybenzimidazole ribotide + S-adenosyl-L-homocysteine + H(+)
Participants:
- 5-hydroxybenzimidazole ribotide: CHEBI:746864; formula C12H14N2O5, charge 0
- S-adenosyl-L-methionine [S-adenosyl-L-methionine zwitterion]: CHEBI:59789; formula C15H23N6O5S, charge 1; SMILES C[S+](CC[C@H]([NH3+])C(=O)[O-])C[C@H]1O[C@@H](n2cnc3c(N)ncnc32)[C@H](O)[C@@H]1O
- 5-methoxybenzimidazole ribotide: CHEBI:746865; formula C13H16N2O5, charge 0
- S-adenosyl-L-homocysteine [S-adenosyl-L-homocysteine zwitterion]: CHEBI:57856; formula C14H20N6O5S, charge 0; SMILES Nc1ncnc2c1ncn2[C@@H]1O[C@H](CSCC[C@H]([NH3+])C(=O)[O-])[C@@H](O)[C@H]1O
- H(+) [hydron]: CHEBI:15378; formula H, charge 1; SMILES [H+]
Status: approved, chemically balanced.
Cross-references: MetaCyc RXN-25315; KEGG R13615

Literature: PMID:32503839, PMID:26246619
